Pathway figure: Proposed mechanism for bicarbonate-acetone coupling via acetone carboxylase
Paper: Long-Range Allosteric Communication Modulated by Active Site Mn(II) Coordination Drives Catalysis in Xanthobacter autotrophicus Acetone Carboxylase. Jenna R. Mattice, et al. Int J Mol Sci. 2025 Jul;26(13). PMC12250083, F6

Caption: Proposed mechanism for bicarbonate-acetone coupling via acetone carboxylase. Steps occurring at the Mn(II) site (α subunit) are depicted inside the circle. Steps occurring at the ATP-binding active site (β subunit) are in the area shaded tan. A red solid line indicates that the channel connecting the two sites is proposed to be closed, while the dashed green line indicates that it is open. In this model, ATP binding triggers E89 coordination to Mn(II). E89 coordination to Mn(II) controls channel opening, in turn. Species along the pathway include: (1) ligand-free AC (resting state) with a 5CN Mn(II) and closed interior channel; (2) three substrates bind, phosphoryl transfer follows, and the phosphorylated intermediates to migrate to a 6CN Mn(II); (3) the intermediates encounter species 2, displacing the E89 side chain, and closing the interior channel, and the Mn(II) remains 6CN; (4) departure of all products from 6CN Mn(II) in species 4 re-establishes the 5CN starting material
